Reaction: alpha-D-galactose (MNXM1364486) + 4-methylumbelliferone (MNXM3866) = 4-methylumbelliferyl alpha-D-galactoside (MNXM166419) + H2O (WATER)
Mass and charge balanced.

The same reaction in each source database:
- SABIO-RK: H2O + 4-Methylumbelliferyl-alpha-D-galactoside = alpha-D-Galactose + 4-Methylumbelliferone

Names: alpha-galactosidase; alpha-N-acetylgalactosaminidase
EC numbers: 3.2.1.22 (alpha-galactosidase); 3.2.1.49 (alpha-N-acetylgalactosaminidase)
Source identifiers: SABIO-RK 13100
MetaNetX MNXR131749
